SLC1 (SGD:S000002210)
Organism: Saccharomyces cerevisiae S288C
Type: Gene Ontology causal activity model

Annotated activities:
- SLC1 has 1-acylglycerol-3-phosphate O-acyltransferase activity [direct assay: PMID 9212466]
- SLC1 acts in glycerophospholipid biosynthetic process [genetic interaction: PMID 17675291]
Other statements:
- SLC1 (located in endoplasmic reticulum) [high throughput direct assay: PMID 26928762]
- SLC1 (located in lipid droplet) [direct assay: PMID 24868093]